References for The Junctophilin (JP) Family (TC 8.A.110)

Barone, V., D. Randazzo, V. Del Re, V. Sorrentino, and D. Rossi. (2015). Organization of junctional sarcoplasmic reticulum proteins in skeletal muscle fibers. J Muscle Res Cell Motil 36: 501-515.
Calpena, E., V. López Del Amo, M. Chakraborty, B. Llamusí, R. Artero, C. Espinós, and M.I. Galindo. (2018). The gene is functionally equivalent to its four mammalian counterparts and is a modifier of a Huntingtin poly-Q expansion and the Notch pathway. Dis Model Mech 11:.
Chan, B.Y.H., A. Roczkowsky, W.J. Cho, M. Poirier, T.Y.T. Lee, Z. Mahmud, and R. Schulz. (2019). Junctophilin-2 is a target of matrix metalloproteinase-2 in myocardial ischemia-reperfusion injury. Basic Res Cardiol 114: 42.
Hogea, A., S. Shah, F. Jones, C.M. Carver, H. Hao, C. Liang, D. Huang, X. Du, and N. Gamper. (2021). Junctophilin-4 facilitates inflammatory signalling at plasma membrane-endoplasmic reticulum junctions in sensory neurons. J. Physiol. [Epub: Ahead of Print]
Jiang, M., J. Hu, F.K.H. White, J. Williamson, A.S. Klymchenko, A. Murthy, S.W. Workman, and G.N. Tseng. (2019). -Palmitoylation of junctophilin-2 is critical for its role in tethering the sarcoplasmic reticulum to the plasma membrane. J. Biol. Chem. 294: 13487-13501.
Nakada, T. and M. Yamada. (2022). [Regulation of localization and function of L-type calcium channels by junctophilins]. Nihon Yakurigaku Zasshi 157: 4-8.
Nakada, T., T. Kashihara, M. Komatsu, K. Kojima, T. Takeshita, and M. Yamada. (2018). Physical interaction of junctophilin and the Ca1.1 C terminus is crucial for skeletal muscle contraction. Proc. Natl. Acad. Sci. USA 115: 4507-4512.
Sahu, G., R.M. Wazen, P. Colarusso, S.R.W. Chen, G.W. Zamponi, and R.W. Turner. (2019). Junctophilin Proteins Tether a Cav1-RyR2-KCa3.1 Tripartite Complex to Regulate Neuron.al Excitability. Cell Rep 28: 2427-2442.e6.